S-(N,N-diethylaminoethyl) isobutyl methylphosphothiolate
Chlorocebus aethiops, Comparative Toxicogenomics Database, MeSH C451779

S-(N,N-diethylaminoethyl) isobutyl methylphosphothiolate results in decreased activity of protein:
- ACHE (PMID 18555982)

Interactions in context:
- asoxime chloride inhibits the reaction [S-(N,N-diethylaminoethyl) isobutyl methylphosphothiolate results in decreased activity of ACHE protein] (PMID 18555982)
- HLo 7 inhibits the reaction [S-(N,N-diethylaminoethyl) isobutyl methylphosphothiolate results in decreased activity of ACHE protein] (PMID 18555982)
- N,N'-monomethylenebis(pyridiniumaldoxime) inhibits the reaction [S-(N,N-diethylaminoethyl) isobutyl methylphosphothiolate results in decreased activity of ACHE protein] (PMID 18555982)
- Pralidoxime Compounds inhibits the reaction [S-(N,N-diethylaminoethyl) isobutyl methylphosphothiolate results in decreased activity of ACHE protein] (PMID 18555982)
